Relations of Homo sapiens DFFA in Comparative Toxicogenomics Database, through Pathway Commons
Gene-to-gene relations here were derived automatically, often by joining two papers through a shared chemical. They need not mean that one gene acts on the other.

DFFA has its expression controlled by NOG [PMID 27188386]; TP53 [PMID 19946333].
DFFA has its state changed by ABCC1 [PMID 12018890, 23052202, 26598702]; ABCC10 [PMID 17701358, 18098270, 19841739]; ALDH1A1 [PMID 17701358, 17960384, 27793605]; ALDH1A2 [PMID 10862743, 12547725, 16166285, 16368932, 16818722, 16982809 and 5 more]; ALDH1A3 [PMID 16207763, 16836633, 17473173, 17526768, 17701358, 17960384 and 2 more]; AQP7 [PMID 11972053, 32406909]; AQP9 [PMID 11972053, 15336539, 16968895, 19100828, 19341753, 23563754 and 3 more]; AS3MT [PMID 28537708, 32406909]; CSF3 [PMID 22940758, 26598702]; CTSL [PMID 23968587, 32406909]; CYP26A1 [PMID 17701358, 17960384, 18059332]; CYP26B1 [PMID 17701358, 17960384, 29379198]; GSTO1 [PMID 16930657, 32406909]; HCAR2 [PMID 16386710, 17701358, 17960384]; HCAR3 [PMID 16386710, 17701358, 17960384]; HMOX1 [PMID 17701358, 17960384, 21660147]; IFNG [PMID 17960384]; OGA; PNP [PMID 12928150, 19248796, 32406909]; PPARG [PMID 17701358, 17960384]; PTGDS [PMID 16386710, 17701358, 17960384]; PTGS1 [PMID 16386710, 17701358, 17960384]; RDH10 [PMID 16982809, 17701358, 17960384]; SDR16C5 [PMID 17701358, 17960384, 27793605]; SLC2A1 [PMID 17064664, 26598702].
DFFA has its state changed by SLCO1B1 [PMID 16479312, 32406909]; TNFSF10 [PMID 15572759].
DFFA is affected by 17beta-estradiol [PMID 31614463]; 4,4'-sulfonyldiphenol [PMID 34186270]; 4-hydroxynon-2-enal [PMID 12419474]; 5-aza-2'-deoxycytidine [PMID 23300844]; 5-fluorouracil [PMID 34151400]; Arsenic [PMID 19962721]; Arsenic Trioxide [PMID 17530438, 19730151, 26598702]; CGP 52608 [PMID 28238834]; Copper [PMID 30911355]; FR900359 [PMID 37730182]; Glyphosate [PMID 31295307]; Parthenin [PMID 25196075]; Resveratrol [PMID 12002526, 12569576]; T-2 toxin [PMID 34581912]; [6]-Shogaol [PMID 18384088]; aclacinomycin A [PMID 12370496]; aflatoxin B1 [PMID 28458013]; all-trans-retinoic acid [PMID 17701358, 17960384, 33167477]; arsenite(3-) [PMID 32406909]; atrazine [PMID 18585445]; benzo[a]pyrene [PMID 30157460]; bis(2-chloroethyl) sulfide [PMID 12482751]; bisphenol A [PMID 21277958, 37567409]; cadmium atom [PMID 35301059]; caffeine [PMID 35688186].
DFFA is affected by capsaicin [PMID 16188123]; carbamazepine [PMID 24752500]; celecoxib; chelator [PMID 30911355]; cisplatin [PMID 23300844]; cyclosporin A [PMID 25562108]; daunorubicin [PMID 12370496]; diallyl trisulfide [PMID 23754639]; diclofenac [PMID 24752500]; dorsomorphin [PMID 27188386]; doxorubicin [PMID 12370496]; ellagic acid [PMID 12002526]; embelin [PMID 28722333]; enzyme inhibitor [PMID 23301498]; equol [PMID 18973749]; fluoride salt [PMID 19962721]; ivermectin [PMID 32959892]; metformin [PMID 29309887]; methyl methanesulfonate [PMID 23649840]; nickel atom [PMID 25583101]; paclitaxel [PMID 15907983, 17701358, 18098270, 29309887]; paracetamol [PMID 21420995]; paraquat [PMID 18836921]; phenylmercury acetate [PMID 26272509, 27188386]; piroxicam [PMID 21858171].
DFFA is affected by pyrethrins [PMID 35321623]; quercetin [PMID 21632981, 23727915]; sodium arsenite [PMID 12760830]; sunitinib [PMID 31533062]; temozolomide [PMID 31758290]; valproic acid [PMID 23179753, 24383497, 24935251, 25192806, 25979313, 26272509 and 3 more]; zoledronic acid [PMID 20977926].
DFFA is in a complex with G3BP1; RORA.